Decreased GnRH Release, Decreased Kisspeptin stimulation of GnRH neurons
Key event 969, AOP-Wiki

Level of organisation: Cellular
Cell type: gonadotropin releasing neuron
Component: process hormone secretion (GO:0046879), object Gonadotropin Releasing Hormone (D007987), action decreased

Part of:
- Aromatase Inhibition leading to Ovulation Inhibition and Decreased Fertility in Female Rats (AOP 153, as key event)